# SPARC-like protein 1
KEGG ortholog K28963
Symbol: SPARCL1

[Functional classification]
* KEGG Orthology (KO) > Brite Hierarchies > Protein families: genetic information processing > Chaperones and folding catalysts
* Chaperones and folding catalysts > Other chaperones and cochaperones > Others

[Genes in model organisms]
* Homo sapiens (human): SPARCL1
* Mus musculus (house mouse): Sparcl1
* Rattus norvegicus (rat): Sparcl1
* Danio rerio (zebrafish): sparcl1

[Cross-references]
* TC: 8.A.74.1.5

[References]
* Zhao SJ et al. SPARCL1 suppresses osteosarcoma metastasis and recruits macrophages by activation of canonical WNT/beta-catenin signaling through stabilization of the WNT-receptor  complex. Oncogene 37:1049-1061 (2018) doi:10.1038/onc.2017.403
* Wang Z et al. Spinal hevin mediates membrane trafficking of GluA1-containing AMPA receptors in remifentanil-induced postoperative hyperalgesia in mice. Neurosci Lett 722:134855 (2020) doi:10.1016/j.neulet.2020.134855
